EC 1.11.1.18: bromide peroxidase (BRENDA) (part 1 of 4)
Synonyms: apobromoperoxidase I, BPO, BPO 1, BPO 2, BPO I, BPO-A1, BPO-A2, BPO1, bromoperoxidase, bromoperoxidase A2, bromoperoxidase I, bromoperoxidase-catalase, BrPO, CoVBPO, CVBPO, EC 1.11.1.10, HAP phytase, More, non-haem bromoperoxidase, non-haem bromoperoxidase BPO 1, non-haem bromoperoxidase BPO 2, non-haem bromoperoxidase BPO-A2, non-heme haloperoxidases, non-heme-type bromoperoxidase, nonhaem-type bromoperoxidase BPO 1a, nonhaem-type bromoperoxidase BPO 1b, nonhaem-type bromoperoxidase BPO 3, nonheme bromoperoxidase, nVBPO, rVBPO, St-Phy, sVBPO, V-BPO, V-BrPO, vanadate haloperoxidase, vanadate-dependent bromoperoxidase I, vanadium bromoperoxidase, vanadium containing bromoperoxidase, vanadium-containing bromoperoxidase, vanadium-dependent bromoperoxidase, vanadium-dependent bromoperoxidase 2, vanadium-dependent haloperoxidase, vanadium-dependent peroxidase, vBPO, VBPO1, VBPO2, VBrPO(AnI)

Protein:
- Corallina officinalis, Cyclocybe aegerita, Corallina pilulifera, Pseudomonas putida, Ascophyllum nodosum, Fucus distichus, Macrocystis pyrifera, Pseudomonas fluorescens, Ochtodes secundiramea, Streptomyces venezuelae, Ecklonia cava subsp. stolonifera, Laminaria hyperborea, Saccharina latissima, Delisea pulchra, Synechococcus sp. WH8020, Laurencia nipponica [Brindley 1998, Hofrichter 2006, Itoh 1993, Sheffield 1992, Sheffield 1993, Arber 1989, Soedjak 1990, Tromp 1990, Pelletier 1995, Rorrer 2001, Butler 1998, Itoh 1988, Garcia-Rodriguez 2005, Knoch 1989, Hara 1998, Rehder 2000, Facey 1996, Almeida 2001, Ohshiro 2002, Coupe 2007, Littlechild 2009, Hartung 2008, Hartung 2009, Zhang 2011, Sandy 2011]
- further papers [Johnson 2011, Kaneko 2014]
- ATCC 10762; Kitasatospora aureofaciens [Krenn 1988, Weng 1991]
- Doty; Kappaphycus alvarezii, Kappaphycus alvarezii Doty [Kamenarska 2007]
- a cold-water diatom; Fragilariopsis cylindrus, Fragilariopsis cylindrus CCMP3323, Porosira glacialis, Porosira glacialis CCMP651 [Archer 2019]
- strain ATCC 10762; Kitasatospora aureofaciens [Pelletier 1994]
- strain Tü 6; Streptomyces griseus, Streptomyces griseus Tu6 [Zeiner 1988]
- the activity increased during winter and spring and peaked in late spring; Corallina pilulifera [Ohsawa 2001]
- A0A0A8J7X1 (previously known as Porphyra yezoensis); Neopyropia yezoensis, Neopyropia yezoensis TU-1 [Matsuda 2015]
- bpoA1 (P33912) (Streptomyces aureofaciens); Kitasatospora aureofaciens, Kitasatospora aureofaciens ATCC 10762 [China 2019]
- bpoA2 (P29715); Kitasatospora aureofaciens [Chen 2009]
- bpoA2 (P29715) (ATCC 10762); Kitasatospora aureofaciens [Pfeifer 1992]
- CPO (P04963) (Caldariomyces fumago); Leptoxyphium fumago [Wang 2019, Chen 2018, Undiano 2021]
- P81701; Ascophyllum nodosum [Waller 2008, Geethalakshmi 2009, Wischang 2011, Weyand 1996, Weyand 1999, McLauchlan 2018, Biswal 2019]
- P81701 (isoform VBrPO(AnI)); Ascophyllum nodosum [Wischang 2012]
- Q0I6Q3; Synechococcus sp., Synechococcus sp. CC9311 [Johnson 2011]
- Q8LLW7; Corallina officinalis [Carter 2002, Arnoldsson 2012, Archer 2019]
- V5M269; Thermothelomyces thermophilus [Ranjan 2016]
- VBPO1 (L7YCT6); Gracilaria changii [Baharum 2013]
- vBPO2 (K7ZUA3); Ascophyllum nodosum [Radlow 2018, Debnath 2018]

Reaction and mechanism:
- RH + HBr + H2O2 = RBr + 2 H2O (proposed states at the bromoperoxidase active site involved in primary product formation and secondary reaction consuming hypobromous acid in the absence of an accepting organic substrate, overview. At the bromoperoxidase II binding site, dihydrogen orthovanadate most likely encounters reactivity in between diffusion-controlled solution chemistry and aligned reactant pairs. According to steady kinetic data, hydrogen peroxide binding to VBrPO(AnII) is one of the rate-determining steps. The energy required for transforming the bromoperoxidase resting state into the peroxo state must be provided by the succeeding step, which is the transfer of a peroxide oxygen atom to bromide. The least negatively charged oxygen in peroxide side-on-4, OP, is the site preferentially approached by bromide in the electronic structure model. Reaction mechanism analysis); Ascophyllum nodosum [Radlow 2018]
- RH + HBr + H2O2 = RBr + 2 H2O (the catalytic cycle imposes changes in the coordination geometry of the vanadium to accommodate the peroxidovanadium(V) intermediate in an environment of as a distorted square pyramidal geometry. During the catalytic cycle, this intermediate converts to a trigonal bipyramidal intermediate before losing the halogen and forming a tetrahedral vanadium-protein intermediate. The catalysis is facilitated by a proton-relay system supplied by the second sphere coordination environment, and the changes in the coordination environment of the vanadium(V) making this process unique among protein catalyzed processes. The active site is very tightly regulated with only minor changes in the coordination geometry. The coordination geometry in the protein structures deviates from that found for both small molecules crystallized in the absence of protein and the reported functional small molecule model compounds. The catalytic mechanism for oxidation of organic substrates catalyzed by haloperoxidases does not change the oxidation state of the vanadium(V) although the vanadium is present as protein bound intermediate with a coordination number altering from four to six); Ascophyllum nodosum [McLauchlan 2018]

Natural substrates and products:
- plays an important role in eliminating epiphytic organisms, especially microalgae on the surface. The activity increased during winter and spring and peaked in late spring. Functions to eliminate H2O2 compensating for catalase; Corallina pilulifera [Ohsawa 2001]
- production of polyhalogenated carbazoles (PHCs) from halogenation of carbazole in the presence of bromide and/or chloride under the catalysis of chloroperoxidase (CPO) isolated from the marine fungus Caldariomyces fumago, see also EC 1.11.1.10. A total of 25 congeners including mono-to tetra-substituted chlorinated, brominated, and mixed halogenated carbazoles (with substitution patterns of -BrCl, -BrCl2, -BrCl3, -Br2Cl, -Br2Cl2, and -Br3Cl) are produced from the reactions under various conditions. The PHC product profiles are apparently dependent on the halide concentrations. In the CPO-mediated chlorination of carbazole, 3-mono- and 3,6-dichlorocarbazoles predominated in the formation products. In addition to the less abundant mixed halogenated carbazoles (-Br2Cl), 1,3,6-tri- and 1,3,6,8-tetrabromocarbazoles are the dominant products in reactions containing both Br- and Cl-; Leptoxyphium fumago [Chen 2018]
- the lowest specific bromoperoxidase activity occurs during the midexponential phase of growth and then increases steeply during the late stationary phase, suggesting that bromoperoxidase production is part of secondary metabolism; Ochtodes secundiramea [Rorrer 2001]
- the natural brominated compound is dibromoacetaldehyde; Kappaphycus alvarezii, Kappaphycus alvarezii Doty [Kamenarska 2007]
- the role of the enzyme is related to its activity as a catalase rather than as a halogenatingt agent; Streptomyces venezuelae [Facey 1996]
- 2,4-dibromophenol + bromide + H2O2 -> 2,4,6-tribromophenol + 2 H2O; Leptoxyphium fumago [Wang 2019]
- 2-chlorodimedone + chloride + H2O2 -> 1,1-dimethyl-4,4-dichloro-3,5-cyclohexanedione + 2 H2O (model substrate monochlorodimedone, activity of EC 1.11.1.10); Leptoxyphium fumago [Chen 2018]
- 4-bromophenol + bromide + H2O2 -> 2,4-dibromophenol + 2 H2O; Leptoxyphium fumago [Wang 2019]
- beta-estradiol + bromide + H2O2 -> ? + 2 H2O; Leptoxyphium fumago [Undiano 2021]
- beta-estradiol + chloride + H2O2 -> ? + 2 H2O; Leptoxyphium fumago [Undiano 2021]
- carvacrol + chloride + H2O2 -> ? + 2 H2O; Leptoxyphium fumago [Undiano 2021]
- equiline + bromide + H2O2 -> ? + 2 H2O; Leptoxyphium fumago [Undiano 2021]
- equiline + chloride + H2O2 -> ? + 2 H2O; Leptoxyphium fumago [Undiano 2021]
- estrone + bromide + H2O2 -> ? + 2 H2O; Leptoxyphium fumago [Undiano 2021]
- estrone + chloride + H2O2 -> ? + 2 H2O; Leptoxyphium fumago [Undiano 2021]
- hesperetin + chloride + H2O2 -> ? + 2 H2O; Leptoxyphium fumago [Undiano 2021]
- naringenin + chloride + H2O2 -> ? + 2 H2O; Leptoxyphium fumago [Undiano 2021]
- pyrene + chloride + H2O2 -> ? + 2 H2O; Leptoxyphium fumago [Undiano 2021]
- RH + Br- + H2O2 + H+ -> RBr + 2 H2O; Ascophyllum nodosum, Corallina officinalis, Fragilariopsis cylindrus, Porosira glacialis, Porosira glacialis CCMP651, Fragilariopsis cylindrus CCMP3323 [Radlow 2018, Archer 2019, McLauchlan 2018, Biswal 2019]
- RH + bromide + H2O2 -> RBr + 2 H2O; Leptoxyphium fumago [Chen 2018]
- RH + HBr + H2O2 -> RBr + 2 H2O; Kitasatospora aureofaciens, Kitasatospora aureofaciens ATCC 10762, Ascophyllum nodosum [China 2019, Debnath 2018]
- RH + I- + H2O2 + H+ -> RI + 2 H2O; Ascophyllum nodosum [McLauchlan 2018]
- thymol + chloride + H2O2 -> ? + 2 H2O; Leptoxyphium fumago [Undiano 2021]

Substrates and products:
- CPO is a haeme-thiolate peroxidase requiring the presence of H2O2 to form an activated enzymatic species, responsible for oxidising either halides or organic substrates. CPO catalyses the halogenation of estrogens at comparable rates to other aromatic compounds. See also EC 1.11.1.10; Leptoxyphium fumago [Undiano 2021]
- H2O2 activation of the heme group. LC-MS/MS and gas chromatography-mass spectrometry (GC-MS) are used for product identification, overview. 2,2'-Dihyroxy-3,3',5,5'-tetrabromobiphenyl is also formed in the reactions, but is no substrate itself, no activity with 2,4,6-tribromophenol as a substrate. Evolution of BOC formation from phenol during CPO-mediated oxidation in the presence of bromide overview. Hydroxylated polybrominated diphenyl ethers (diOH-PBDEs) and hydroxylated polybrominated biphenyls (diOH-PBBs) formed by dihydroxyl group substitutions in the ortho-positions relative to the diphenyl ether bond or the single bond in biphenyl, may undergo intramolecular cyclization; Leptoxyphium fumago [Wang 2019]
- assay method development and evaluation: assay for BrPO (and ClPO) activity, based on the fluorescent probe, [6-(4'-amino)phenoxy-3H-xanthen-3-on-9-yl]benzoic acid [aminophenyl fluorescein (APF)], designed to selectively detect highly reactive oxygen species (hROS), overview. APF-based assays are used in different applications: (i) quantify the BrPO activity in two different species of diatom, Porosira glacialis and Fragilariopsis cylindrus, and (ii) measure BrPO activity in planktonic communities of coastal waters and investigate the size-distribution and temporal change of enzyme rates. In the APF assay, the hypohalite that generates fluorescein will potentially also react with other organic compounds if they are present, including molecules susceptible to electrophilic attack and halogenation. Bromoperoxidase concentration dependence of the dearylation of APF to fluorescein. The APF assay cannot be used to detect iodoperoxidases (IPO) activity; Fragilariopsis cylindrus, Porosira glacialis, Porosira glacialis CCMP651, Fragilariopsis cylindrus CCMP3323 [Archer 2019]
- assay method development and evaluation: assay for BrPO (and ClPO) activity, based on the fluorescent probe, [6-(4'-amino)phenoxy-3H-xanthen-3-on-9-yl]benzoic acid [aminophenyl fluorescein (APF)], designed to selectively detect highly reactive oxygen species (hROS), overview. APF-based assays are used in different applications: (i) to demonstrate the generation of highly reactive hypohalite by the partially purified V-BrPO of the red seaweed Corallina officinalis and to establish the temperature response and pH optima for V-BrPO of Corallina officinalis, and (ii) measure BrPO activity in planktonic communities of coastal waters and investigate the size-distribution and temporal change of enzyme rates. In the APF assay, the hypohalite that generates fluorescein will potentially also react with other organic compounds if they are present, including molecules susceptible to electrophilic attack and halogenation. Bromoperoxidase concentration dependence of the dearylation of APF to fluorescein. The APF assay cannot be used to detect iodoperoxidases (IPO) activity. The enzyme from Corallina officinalis is not active with iodide and chloride; Corallina officinalis [Archer 2019]
- besides its phytase activity (EC 3.1.3.8) with myo-inositol hexakisphosphate, the enzyme rSt-Phy also shows haloperoxidase activity. Enzyme rSt-Phy brings out a change in color of phenol red from red-orange to blue-violet in the presence of metavanadate ions, H2O2 and KBr in the reaction mixture, which confirms the bromoperoxidation of phenol red. Only histidine acid phosphatases with the active site sequence RHGXRXP can function as haloperoxidase, when vanadate ion is incorporated into the active site. Vanadate is a phosphate analogue, which is generally considered to bind as a transition state analogue to the phosphoryl transfer enzymes and inhibits their activities; Thermothelomyces thermophilus [Ranjan 2016]
- enzyme uses hydrogen peroxide and bromide yielding molecular bromine as reagent for electrophilic hydrocarbon bromination; Ascophyllum nodosum [Wischang 2012]
- no activity with Cl-; Neopyropia yezoensis, Neopyropia yezoensis TU-1 [Matsuda 2015]
- no substrate: chloride; Synechococcus sp., Synechococcus sp. CC9311, Gracilaria changii [Johnson 2011, Baharum 2013]
- positional specificity of oxidative hydroxybromination for olefins, using rBPO-A1 and PA in the presence of methanol, is higher compared to a non-enzymatic reaction using peracetic acid. The oxidative bromination step, occurring after the enzymatic peroxidation step, is suggested to be pseudoenzymatic. Non-enzymatic oxidative bromination's influence can be disregarded under acidic condition of pH 6.0 or lower because generation of a strongly brominating active species is not the rate-limiting step under acidic conditions; Kitasatospora aureofaciens, Kitasatospora aureofaciens ATCC 10762 [China 2019]
- protein binding through the enzyme occurs primarily through hydrogen bridges and superimposed by Coulomb attraction according to thermochemical model on density functional level of theory. The strongest attractor is the arginine side chain mimic N-methylguanidinium, enhancing in positive cooperative manner hydrogen bridges toward weaker acceptors, such as residues from lysine and serine. Hydrogen peroxide activation occurs in the thermochemical model by side-on binding in orthovanadium peroxoic acid, oxidizing bromide with virtually no activation energy to hydrogen bonded hypobromous acid; Ascophyllum nodosum [Radlow 2018]
- strong brominating aactivity, weak chlorinating and iodating activities, catalyzes both benzylic and aromatic hydroxylations (e.g., of toluene and naphthalene); Cyclocybe aegerita [Hofrichter 2006]
- the alkyl hydroperoxides ethyl hydroperoxide, cuminyl hydroperoxide, and tert-butyl hydroperoxide do not support bromination of dioxygen formation catalyzed by V-BrPO; Macrocystis pyrifera, Fucus distichus [Soedjak 1990]
- the disproportionation reaction of hydrogen peroxide is a bromidemediated reaction, i.e. V-BPO does not catalyze the formation of singlet oxygen in the absence of bromide ions; Ascophyllum nodosum [Debnath 2018]
- vanadium containing bromoperoxidase mimicking (structural and/or functional) activities of vanadium(V) complexes has been reported by several groups in which the active site contains vanadium(V) coordinated to O/N donor ligands. Vanadium(V) complexes catalyze the oxidative bromination of organic substrates into useful halogenated organic compounds in the presence of halide and H2O2 in mild acid medium, just like natural VBrPO enzymes and hence, these are considered as models for VBrPO enzymes. Synthesis, crystal structure, DFT calculations, protein interaction, anticancer potential and bromoperoxidase mimicking activity of oxidoalkoxidovanadium(V) complexes: DFT calculations, protein interaction analysis, circular dichroism study, anticancer activity determination with MCF-7 cells, and determination of mitochondrial membrane potential (MMP) as well as intracellular reactive oxygen species (ROS) production, detailed overview; Ascophyllum nodosum [Biswal 2019]
- vanadium-dependent bromoperoxidases catalyze reactions involving peroxides and bromide or iodide ions; Ascophyllum nodosum [McLauchlan 2018]
- 2-chloro-5,5-dimethyl-1,3-cyclohexane-dione HBr + H2O2 -> ? + 2 H2O (2-chloro-5,5-dimethyl-1,3-cyclohexane-dione (mcd) is the standard substrate for the determination of haloperoxidase activity using H2O2 as the oxidant); Ascophyllum nodosum [Debnath 2018]
- [6-(4'-amino)phenoxy-3H-xanthen-3-on-9-yl]benzoic acid + Br- + H2O2 + H+ -> ? + 2 H2O; Fragilariopsis cylindrus, Porosira glacialis, Porosira glacialis CCMP651, Fragilariopsis cylindrus CCMP3323 [Archer 2019]
- [6-(4'-amino)phenoxy-3H-xanthen-3-on-9-yl]benzoic acid + Br- + H2O2 + H+ -> ? + 2 H2O (the conversion of non-fluorescent APF to fluorescein through the production of HOBr by V-BrPO of is shown by increases in fluorescence following the addition of H2O2 to the enzyme assay mixture at approximately 50 s after initiation of data collection); Corallina officinalis [Archer 2019]
- Br- + H2O2 + (3E,6R,7R)-laurediol -> deacetyllaurencin + H2O; Laurencia nipponica [Kaneko 2014]
- Br- + H2O2 + (3R)-3-bromo-2,6-dimethylhept-5-en-2-ol -> 3,5-dibromo-2,6-dimethylheptane-2,6-diol + H2O (product: 70% yield, at pH 6.0); Ascophyllum nodosum [Hartung 2009]
- Br- + H2O2 + 1,1-dimethyl-4-chloro-3,5-cyclohexanedione -> ? (i.e. monochlorodimedone); Corallina officinalis, Macrocystis pyrifera, Fucus distichus, Kitasatospora aureofaciens, Ochtodes secundiramea, Corallina pilulifera, Streptomyces griseus, Streptomyces griseus Tu6, Streptomyces venezuelae, Ecklonia cava subsp. stolonifera [Sheffield 1992, Sheffield 1993, Soedjak 1990, Krenn 1988, Rorrer 2001, Garcia-Rodriguez 2005, Zeiner 1988, Knoch 1989, Weng 1991, Pfeifer 1992, Hara 1998, Carter 2002, Ohshiro 2002, Coupe 2007]
- Br- + H2O2 + 1,1-dimethyl-4-chloro-3,5-cyclohexanedione -> ? (i.e. monochlorodimedone. Requirement of a catalytic triad in the halogenation mechanism); Pseudomonas fluorescens [Pelletier 1995]
- Br- + H2O2 + 1,1-dimethyl-4-chloro-3,5-cyclohexanedione -> bromochlorodimedone + ? (i.e. monochlorodimedone); Corallina pilulifera [Ohsawa 2001]
- Br- + H2O2 + 1-methoxynaphthalene -> 1-methoxy-4-bromonaphthalene + H2O; Corallina pilulifera [Itoh 1988]
- Br- + H2O2 + 1-phenylpent-4-en-1-ol -> 4-bromo-1-phenylpentane-1,5-diol + 5-bromo-1-phenylpentane-1,4-diol + 2-(bromomethyl)-5-phenyltetrahydrofuran + H2O (product: 30% yield of 4-bromo-1-phenylpentane-1,5-diol, 28% yield of 5-bromo-1-phenylpentane-1,4-diol, and 25% yield of 2-(bromomethyl)-5-phenyltetrahydrofuran, at pH 6.0); Ascophyllum nodosum [Hartung 2009]
- Br- + H2O2 + 2,4,6-tribromophenol -> 1,3,6,8-tetrabromodibenzo-p-dioxin (product: formation of ppb-level yields of 1,3,6,8-tetrabromodibenzo-p-dioxin through direct condensation. Additionally, 1,3,7,9-tetrabromodibenzo-p-dioxin, 1,2,4,7-tetrabromodibenzo-p-dioxin, and/or 1,2,4,8-tetrabromodibenzo-p-dioxin and 1,3,7-tribromodibenzo-p-dioxin and 1,3,8-tribromodibenzo-p-dioxin are frequently formed but at lower yields. Reaction probably proceeds via bromine shifts or Smiles rearrangements, whereas the tribromodibenzo-p-dioxins may result from subsequent debromination processes); Corallina officinalis [Arnoldsson 2012]
- Br- + H2O2 + 2-hydroxybenzyl alcohol -> 2,4,6-tribromobenzyl alcohol + H2O; Corallina pilulifera [Itoh 1988]
- Br- + H2O2 + 2-methoxyphenol -> 2-bromo-6-methoxyphenol + 4-bromo-6-methoxyphenol + H2O (product: 56% of product, in a 21/79 mixture of o-/p-regioisomers, plus 10% 2,4-dibromo-6-methoxyphenol); Ascophyllum nodosum [Wischang 2012]
- Br- + H2O2 + 2-methylphenol -> 2-bromo-6-methylphenol + 4-bromo-6-methylphenol + H2O (product: 68% of product, in a 16/84 mixture of o-/p-regioisomers, plus 4% 2,4-dibromophenol); Ascophyllum nodosum [Wischang 2012]
- Br- + H2O2 + 2-t-butylphenol -> 2-bromo-6-t-butylphenol + 4-bromo-6-t-butylphenol + H2O (product: 42% of product, in a 36/64 mixture of o-/p-regioisomers, plus 2% 2,4-dibromo-6-t-butylphenol); Ascophyllum nodosum [Wischang 2012]
- Br- + H2O2 + 4-pentynoic acid -> (5E)-bromomethylidenetetrahydro-2-furanone (catalyzes the bromolactonization of 4-pentynoic acid forming (5E)-bromomethylidenetetrahydro-2-furanone. Formation of the bromofuranone likely results from an initial bromination reaction at the terminal alkyne, followed by cyclization from intermolecular nucleophilic attack by the terminal hydroxyl group); Delisea pulchra [Sandy 2011]
- Br- + H2O2 + 5-methyl-1-phenylhex-4-en-1-ol -> 4-bromo-5-methyl-1-phenylhexane-1,5-diol + 2-(1-bromo-1-methylethyl)-5-phenyltetrahydrofuran + 3-bromo-2,2-dimethyl-6-phenyltetrahydro-2H-pyran + H2O (product: 69% yield of 4-bromo-5-methyl-1-phenylhexane-1,5-diol, 6% yield of 2-(1-bromo-1-methylethyl)-5-phenyltetrahydrofuran, and 9% yield of 3-bromo-2,2-dimethyl-6-phenyltetrahydro-2H-pyran, at pH 6.0); Ascophyllum nodosum [Hartung 2009]
- Br- + H2O2 + aniline -> o-bromoaniline + p-bromoaniline + ? (in absence of Br- the enzyme oxidizes aniline via azobenzene and azoxybenzene finally into nitrobenzene); Pseudomonas putida [Itoh 1993]
- Br- + H2O2 + aniline -> o-bromoaniline + p-bromoaniline + ? (no activity in absence of Br-); Corallina pilulifera [Itoh 1993]
- Br- + H2O2 + anisole -> p-bromoanisole + o-bromoanisole + H2O; Corallina pilulifera [Itoh 1988]
- Br- + H2O2 + cyclohexene -> trans-1-hydroxy-2-bromocyclohexane; Corallina pilulifera [Itoh 1988]
- Br- + H2O2 + cytidine -> 5-bromocytidine + H2O; Corallina pilulifera [Itoh 1988]
- Br- + H2O2 + cytosine -> 5-bromocytosine + H2O; Corallina pilulifera [Itoh 1988]
- Br- + H2O2 + methyl pyrrole-2-carboxylate -> methyl 4-bromo-1H-pyrrole-2-carboxylate + methyl 5-bromo-1H-pyrrole-2-carboxylate + H2O (product: quantitative conversion within 24 h, 94% of product in 93/7 ratio of 4-/5-substituted regioisomers); Ascophyllum nodosum [Wischang 2011]
- Br- + H2O2 + methyl pyrrole-2-carboxylate -> methyl 5-amino-4-bromocyclopenta-1,3-diene-1-carboxylate + methyl 5-amino-3-bromocyclopenta-1,3-diene-1-carboxylate + methyl 5-amino-3,4-dibromocyclopenta-1,3-diene-1-carboxylate + H2O (product: 5% yield of methyl 5-amino-4-bromocyclopenta-1,3-diene-1-carboxylate, 59% yield of methyl 5-amino-3-bromocyclopenta-1,3-diene-1-carboxylate, and 5% yield of methyl 5-amino-3,4-dibromocyclopenta-1,3-diene-1-carboxylate, at pH 6.3 and 25°C); Ascophyllum nodosum [Hartung 2009]
- Br- + H2O2 + monochlorodimedon -> ?; Kitasatospora aureofaciens [Chen 2009]
- Br- + H2O2 + monochlorodimedone -> ?; Corallina officinalis [Zhang 2011]
- Br- + H2O2 + monochlorodimedone -> ? + H2O; Synechococcus sp., Synechococcus sp. WH8020, Synechococcus sp. CC9311, Gracilaria changii [Johnson 2011, Baharum 2013]
- Br- + H2O2 + monochlorodimedone -> H2O + ?; Ascophyllum nodosum [Hartung 2009]
- Br- + H2O2 + monochlorodimedone -> monobromo-monochlorodimedone + H2O; Laurencia nipponica [Kaneko 2014]
- Br- + H2O2 + o-dianisidine -> ?; Neopyropia yezoensis, Neopyropia yezoensis TU-1 [Matsuda 2015]
- Br- + H2O2 + phenol -> 2,4,6-tribromophenol + H2O; Corallina pilulifera [Itoh 1988]
- Br- + H2O2 + phenol -> 2-bromophenol + 4-bromophenol + H2O (product: 69% of product, in a 91/9 mixture of o-/p-regioisomers, plus 3% 2,4-dibromo-6-methylphenol and some 2,4,6-tribromophenol); Ascophyllum nodosum [Wischang 2012]
- Br- + H2O2 + phenol red -> phenol blue + ?; Delisea pulchra [Sandy 2011]
- Br- + H2O2 + pyrazole -> 4-bromopyrazole + H2O; Corallina pilulifera [Itoh 1988]
- Br- + H2O2 + styrene -> DL-1 -bromo-2-hydroxy-2-phenylethane + H2O; Corallina pilulifera [Itoh 1988]
- Br- + H2O2 + thiophene -> 2-bromothiophene + H2O; Corallina pilulifera [Itoh 1988]
- Br- + H2O2 + trans-cinnamic acid -> (+/-)-erythro-2-bromo-3-hydroxy-3-phenylpropionic acid + H2O; Corallina pilulifera [Itoh 1988]
- Br- + H2O2 + trans-cinnamyl alcohol -> (+/-)-1,3-dihydroxy-2-bromo-3-phenylpropane + H2O; Corallina pilulifera [Itoh 1988]
- Br- + H2O2 + uracil -> 5-bromouracil + H2O; Corallina pilulifera [Itoh 1988]
- Capso + Br- + peracetic acid -> ?; Macrocystis pyrifera, Fucus distichus [Soedjak 1990]

References:
[Brindley 1998] Brindley, A.A.; Dalby, A.R.; Isupov, M.N.; Littlechild, J.A. Preliminary X-ray analysis of a new crystal form of the vanadium-dependent bromoperoxidase from Corallina officinalis (1998), Acta Crystallogr. Sect. D, 54, 454-457.
[Hofrichter 2006] Hofrichter, M.; Ullrich, R. Heme-thiolate haloperoxidases: versatile biocatalysts with biotechnological and environmental significance (2006), Appl. Microbiol. Biotechnol., 71, 276-288.
[Itoh 1993] Itoh, N.; Morinaga, N.; Kouzai, T. Oxidation of aniline to nitrobenzene by nonheme bromoperoxidase (1993), Biochem. Mol. Biol. Int., 29, 785-791.
[Sheffield 1992] Sheffield, D.J.; Mort, A.J.; Harry, T.; Smith, A.J.; Rogers, L.J. Bromoperoxidase of the macroalga Corallina officinalis (1992), Biochem. Soc. Trans., 20, 284S.
[Sheffield 1993] Sheffield, D.J.; Smith, A.J.; Harry, T.R.; Rogers, L.J. Thermostability of the vanadium bromoperoxidase from Corallina officinalis (1993), Biochem. Soc. Trans., 21, 445S.
[Arber 1989] Arber, J.M.; de Boer, E.; Garner, C.D.; Hasnain, S.S.; Wever, R. Vanadium K-edge X-ray absorption spectroscopy of bromoperoxidase from Ascophyllum nodosum (1989), Biochemistry, 28, 7968-7973.
[Soedjak 1990] Soedjak, H.S.; Butler, A. Characterization of vanadium bromoperoxidase from Macrocystis and Fucus: reactivity of vanadium bromoperoxidase toward acyl and alkyl peroxides and bromination of amines (1990), Biochemistry, 29, 7974-7981.
[Tromp 1990] Tromp, M.G.; Olafsson, G.; Krenn, B.E.; Wever, R. Some structural aspects of vanadium bromoperoxidase from Ascophyllum nodosum (1990), Biochim. Biophys. Acta, 1040, 192-198.
[Pelletier 1995] Pelletier, I.; Altenbuchner, J.; Mattes, R. A catalytic triad is required by the non-heme haloperoxidases to perform halogenation (1995), Biochim. Biophys. Acta, 1250, 149-157.
[Krenn 1988] Krenn, B.E.; Plat, H.; Wever, R. Purification and some characteristics of a non-haem bromoperoxidase from Streptomyces aureofaciens (1988), Biochim. Biophys. Acta, 952, 255-260.
[Rorrer 2001] Rorrer, G.L.; Tucker, M.P.; Cheney, D.P.; Maliakal, S. Bromoperoxidase activity in microplantlet suspension cultures of the macrophytic red alga Ochtodes secundiramea (2001), Biotechnol. Bioeng., 74, 389-395.
[Butler 1998] Butler, A. Vanadium haloperoxidases (1998), Curr. Opin. Chem. Biol., 2, 279-285.
[Itoh 1988] Itoh, N.; Hasan, A.K.; Izumi, Y.; Yamada, H. Substrate specificity, regiospecificity and stereospecificity of halogenation reactions catalyzed by non-heme-type bromoperoxidase of Corallina pilulifera (1988), Eur. J. Biochem., 172, 477-484.
[Garcia-Rodriguez 2005] Garcia-Rodriguez, E.; Ohshiro, T.; Aibara, T.; Izumi, Y.; Littlechild, J. Enhancing effect of calcium and vanadium ions on thermal stability of bromoperoxidase from Corallina pilulifera (2005), J. Biol. Inorg. Chem., 10, 275-282.
[Zeiner 1988] Zeiner, R.; van Pee, K.H.; Lingens, F. Purification and partial characterization of multiple bromoperoxidases from Streptomyces griseus (1988), J. Gen. Microbiol., 134, 3141-3149.
[Knoch 1989] Knoch, M.; van Pee, K.H.; Vining, L.C.; Lingens, F. Purification, properties and immunological detection of a bromoperoxidase-catalase from Streptomyces venezuelae and from a chloramphenicol-nonproducing mutant (1989), J. Gen. Microbiol., 135, 2493-2502.
[Weng 1991] Weng, M.; Pfeifer, O.; Krauss, S.; Lingens, F.; van Pee, K.H. Purification, characterization and comparison of two non-haem bromoperoxidases from Streptomyces aureofaciens ATCC 10762 (1991), J. Gen. Microbiol., 137, 2539-2546.
[Pfeifer 1992] Pfeifer, O.; Pelletier, I.; Altenbuchner, J.; van Pee, K.H. Molecular cloning and sequencing of a non-haem bromoperoxidase gene from Streptomyces aureofaciens ATCC 10762 (1992), J. Gen. Microbiol., 138, 1123-1131.
[Hara 1998] Hara, I.; Sakurai, T. Isolation and characterization of vanadium bromoperoxidase from a marine macroalga, Ecklonia stolonifera (1998), J. Inorg. Biochem., 72, 23-28.
[Rehder 2000] Rehder, D.; Schulzke, C.; Dau, H.; Meinke, C.; Hanss, J.; Epple, M. Water and bromide in the active center of vanadate-dependent haloperoxidases (2000), J. Inorg. Biochem., 80, 115-121.
[Carter 2002] Carter, J.N.; Beatty, K.E.; Simpson, M.T.; Butler, A. Reactivity of recombinant and mutant vanadium bromoperoxidase from the red alga Corallina officinalis (2002), J. Inorg. Biochem., 91, 59-69.
[Pelletier 1994] Pelletier, I.; Pfeifer, O.; Altenbuchner, J.; van Pee, K.H. Cloning of a second non-haem bromoperoxidase gene from Streptomyces aureofaciens ATCC 10762: sequence analysis, expression in Streptomyces lividans and enzyme purification (1994), Microbiology, 140, 509-516.
[Facey 1996] Facey, S.J.; Gross, F.; Vining, L.C.; Yang, K.; van Pee, K.H. Cloning, sequencing and disruption of a bromoperoxidase-catalase gene in Streptomyces venezuelae: evidence that it is not required for chlorination in chloramphenicol biosynthesis (1996), Microbiology, 142, 657-665.
[Almeida 2001] Almeida, M.; Filipe, S.; Humanes, M.; Maia, M.F.; Melo, R.; Severino, N.; da Silva, J.A.; Frausto da Silva, J.J.; Wever, R. Vanadium haloperoxidases from brown algae of the Laminariaceae family (2001), Phytochemistry, 57, 633-642.
[Ohsawa 2001] Ohsawa, N.; Ogata, Y.; Okada, N.; Itoh, N. Physiological function of bromoperoxidase in the red marine alga, Corallina pilulifera: production of bromoform as an allelochemical and the simultaneous elimination of hydrogen peroxide (2001), Phytochemistry, 58, 683-692.
[Ohshiro 2002] Ohshiro, T.; Hemrika, W.; Aibara, T.; Wever, R.; Izumi, Y. Expression of the vanadium-dependent bromoperoxidase gene from a marine macro-alga Corallina pilulifera in Saccharomyces cerevisiae and characterization of the recombinant enzyme (2002), Phytochemistry, 60, 595-601.
[Coupe 2007] Coupe, E.E.; Smyth, M.G.; Fosberry, A.P.; Hall, R.M.; Littlechild, J.A. The dodecameric vanadium-dependent haloperoxidase from the marine algae Corallina officinalis: Cloning, expression, and refolding of the recombinant enzyme (2007), Protein Expr. Purif., 52, 265-272.
[Kamenarska 2007] Kamenarska, Z.; Taniguchi, T.; Ohsawa, N.; Hiraoka, M.; Itoh, N. A vanadium-dependent bromoperoxidase in the marine red alga Kappaphycus alvarezii (Doty) Doty displays clear substrate specificity (2007), Phytochemistry, 68, 1358-1366.
[Littlechild 2009] Littlechild, J.; Garcia Rodriguez, E.; Isupov, M. Vanadium containing bromoperoxidase--insights into the enzymatic mechanism using X-ray crystallography (2009), J. Inorg. Biochem., 103, 617-621.
[Waller 2008] Waller, M.P.; Geethalakshmi, K.R.; Buehl, M. 51V NMR chemical shifts from quantum-mechanical/molecular-mechanical models of vanadium bromoperoxidase (2008), J. Phys. Chem. B, 112, 5813-5823.
[Geethalakshmi 2009] Geethalakshmi, K.R.; Waller, M.P.; Thiel, W.; Buehl, M. 51V NMR chemical shifts calculated from QM/MM models of peroxo forms of vanadium haloperoxidases (2009), J. Phys. Chem. B, 113, 4456-4465.
[Hartung 2008] Hartung, J.; Bruecher, O.; Hach, D.; Schulz, H.; Vilter, H.; Ruick, G. Bromoperoxidase activity and vanadium level of the brown alga Ascophyllum nodosum (2008), Phytochemistry, 69, 2826-2830.
[Hartung 2009] Hartung, J.; Dumont, Y.; Greb, M.; Hach, D.; Koehler, F.; Schulz, H.; Casny, M.; Rehder, D.; Vilter, H. On the reactivity of bromoperoxidase I (Ascophyllum nodosum) in buffered organic media: Formation of carbon bromine bonds (2009), Pure Appl. Chem., 81, 1251-1264.
[Chen 2009] Chen, B.; Cai, Z.; Wu, W.; Huang, Y.; Pleiss, J.; Lin, Z. Morphing activity between structurally similar enzymes: From heme-free bromoperoxidase to lipase (2009), Biochemistry, 48, 11496-11504.
[Zhang 2011] Zhang, B.; Cao, X.; Cheng, X.; Wu, P.; Xiao, T.; Zhang, W. Efficient purification with high recovery of vanadium bromoperoxidase from Corallina officinalis (2011), Biotechnol. Lett., 33, 545-548.
[Sandy 2011] Sandy, M.; Carter-Franklin, J.N.; Martin, J.D.; Butler, A. Vanadium bromoperoxidase from Delisea pulchra: enzyme-catalyzed formation of bromofuranone and attendant disruption of quorum sensing (2011), Chem. Commun. (Camb. ), 47, 12086-12088.
[Arnoldsson 2012] Arnoldsson, K.; Andersson, P.; Haglund, P. Formation of environmentally relevant brominated dioxins from 2,4,6,-tribromophenol via bromoperoxidase-catalyzed dimerization (2012), Environ. Sci. Technol., 46, 7239-7244.
[Wischang 2011] Wischang, D.; Hartung, J.; Hahn, T.; Ulber, R.; Stumpf, T.; Fecher-Trost, C. Vanadate(v)-dependent bromoperoxidase immobilized on magnetic beads as reusable catalyst for oxidative bromination (2011), Green Chem., 13, 102-108.
[Johnson 2011] Johnson, T.; Palenik, B.; Brahamsha, B. Characterization of a functional vanadium-dependent bromoperoxidase in the marine cyanobacterium synechococcus SP. CC9311 (2011), J. Phycol., 47, 792-801.
[Baharum 2013] Baharum, H.; Chu, W.C.; Teo, S.S.; Ng, K.Y.; Rahim, R.A.; Ho, C.L. Molecular cloning, homology modeling and site-directed mutagenesis of vanadium-dependent bromoperoxidase (GcVBPO1) from Gracilaria changii (Rhodophyta) (2013), Phytochemistry, 92, 49-59.
[Wischang 2012] Wischang, D.; Hartung, J. Bromination of phenols in bromoperoxidase-catalyzed oxidations (2012), Tetrahedron, 68, 9456-9463.
[Weyand 1996] Weyand, M.; Hecht, H.J.; Vilter, H.; Schomburg, D. Crystallization and preliminary X-ray analysis of a vanadium-dependent peroxidase from Ascophyllum nodosum (1996), Acta Crystallogr. Sect. D, 52, 864-865.
[Weyand 1999] Weyand, M.; Hecht, H.; Kiess, M.; Liaud, M.; Vilter, H.; Schomburg, D. X-ray structure determination of a vanadium-dependent haloperoxidase from Ascophyllum nodosum at 2.0 A resolution (1999), J. Mol. Biol., 293, 595-611.
[Kaneko 2014] Kaneko, K.; Washio, K.; Umezawa, T.; Matsuda, F.; Morikawa, M.; Okino, T. cDNA cloning and characterization of vanadium-dependent bromoperoxidases from the red alga Laurencia nipponica (2014), Biosci. Biotechnol. Biochem., 78, 1310-1319 .
[Matsuda 2015] Matsuda, R.; Ozgur, R.; Higashi, Y.; Takechi, K.; Takano, H.; Takio, S. Preferential expression of a bromoperoxidase in sporophytes of a red alga, Pyropia yezoensis (2015), Mar. Biotechnol., 17, 199-210 .
[Ranjan 2016] Ranjan, B.; Satyanarayana, T. Recombinant HAP phytase of the thermophilic mold Sporotrichum thermophile expression of the codon-optimized phytase gene in Pichia pastoris and applications (2016), Mol. Biotechnol., 58, 137-147 .
[Radlow 2018] Radlow, M.; Czjzek, M.; Jeudy, A.; Dabin, J.; Delage, L.; Leblanc, C.; Hartung, J. X-ray diffraction and density functional theory provide insight into vanadate binding to homohexameric bromoperoxidase II and the mechanism of bromide oxidation (2018), ACS Chem. Biol., 13, 1243-1259 .
[China 2019] China, H.; Ogino, H. A useful propionate cofactor enhancing activity for organic solvent-tolerant recombinant metal-free bromoperoxidase (perhydrolase) from Streptomyces aureofaciens (2019), Biochem. Biophys. Res. Commun., 516, 327-332 .
[Debnath 2018] Debnath, M.; Dolai, M.; Pal, K.; Bhunya, S.; Paul, A.; Lee, H.M.; Ali, M. Mono- and dinuclear oxidovanadium(V) complexes of an amine-bis(phenolate) ligand with bromoperoxidase activities synthesis, characterization, catalytic, kinetic and computational studies (2018), Dalton Trans., 47, 2799 .
[Wang 2019] Wang, K.; Huang, X.; Lin, K. Multiple catalytic roles of chloroperoxidase in the transformation of phenol products and pathways (2019), Ecotoxicol. Environ. Saf., 179, 96-103 .
[Chen 2018] Chen, Y.; Lin, K.; Chen, D.; Wang, K.; Zhou, W.; Wu, Y.; Huang, X. Formation of environmentally relevant polyhalogenated carbazoles from chloroperoxidase-catalyzed halogenation of carbazole (2018), Environ. Pollut., 232, 264-273 .
[Archer 2019] Archer, S.; Posman, K.; DeStefano, J.; Harrison, A.; Ladina, A.; Cheff, E.; Witt, D. Fluorescent detection of bromoperoxidase activity in microalgae and planktonic microbial communities using aminophenyl fluorescein (2019), Front. Mar. Sci., 6, 68 .
[McLauchlan 2018] McLauchlan, C.C.; Murakami, H.A.; Wallace, C.A.; Crans, D.C. Coordination environment changes of the vanadium in vanadium-dependent haloperoxidase enzymes (2018), J. Inorg. Biochem., 186, 267-279 .
[Undiano 2021] Undiano, E.; Roman, R.; Miranda-Molina, A.; Ayala, M. Halogenation of estrogens catalysed by a fungal chloroperoxidase (2021), Nat. Prod. Res., FEHLT, 0000 .
[Biswal 2019] Biswal, D.; Pramanik, N.; Drew, M.; Jangra, N.; Maurya, M.; Kundu, M.; Sil, P.; Chakrabarti, S. Synthesis, crystal structure, DFT calculations, protein interaction, anticancer potential and bromoperoxidase mimicking activity of oxidoalkoxidovanadium(V) complexes (2019), New J. Chem., 43, 17783-17800 .